Relations of Homo sapiens ZNF692 in Comparative Toxicogenomics Database, through Pathway Commons
Pathway Commons computed the links between genes from records about chemicals. Many just mean that two genes share a chemical or a treatment in the cited papers.

ZNF692 has its expression controlled by INS [PMID 28628672].
ZNF692 is affected by 3-isobutyl-1-methyl-7H-xanthine [PMID 28628672]; 4,4'-sulfonyldiphenol [PMID 28628672, 31601247]; Arsenic [PMID 25304211]; Selenium [PMID 19244175]; Vincristine [PMID 23649840]; Vitamin E [PMID 19244175]; benzo[a]pyrene [PMID 27901495]; bisphenol A [PMID 31601247]; bisphenol F [PMID 28628672]; caffeine [PMID 35688186]; cisplatin [PMID 27392435]; copper(II) sulfate [PMID 19549813]; coumarin [PMID 35688186]; dexamethasone [PMID 28628672]; doxorubicin [PMID 29803840]; fulvestrant [PMID 31601247]; indometacin [PMID 28628672]; polychlorobiphenyl [PMID 21334430]; thalidomide [PMID 30067223]; trichostatin A [PMID 28542535]; valproic acid [PMID 22083351, 23179753]; vorinostat [PMID 22083351].